Reaction: H+ + NADPH + O2 + 3-Hydroxyphenylacetate <-> H2O + NADP+ + Homogentisate (SABIO-RK)